One subsystem of iLB1027_lipid, a genome-scale metabolic model of Phaeodactylum tricornutum CCAP 1055/1: 13 reactions and 11 genes.

1. GTP cyclohydrolase II
   GTP + 3 H2O → 2,5-Diamino-6-(ribosylamino)-4-(3H)-pyrimidinone 5'-phosphate + Formate + 2 H+ + Diphosphate  (chloroplast)
   Genes: Phatr3_EG02381

2. Diaminohydroxyphosphoribosylaminopyrimidine deaminase
   2,5-Diamino-6-(ribosylamino)-4-(3H)-pyrimidinone 5'-phosphate + H2O + H+ → 5-Amino-6-(5'-phosphoribosylamino)uracil + Ammonium  (chloroplast)
   Genes: PHATRDRAFT_33427

3. 5-amino-6-(5-phosphoribitylamino)uracil:NADP+ 1'-oxidoreductase, EC 1.1.1.193
   5-Amino-6-(5'-phosphoribosylamino)uracil + H+ + Nicotinamide adenine dinucleotide phosphate - reduced → 5-Amino-6-(5'-phosphoribitylamino)uracil + Nicotinamide adenine dinucleotide phosphate  (chloroplast)
   Genes: PHATRDRAFT_33427

4. 5-Amino-6-(1-D-ribitylamino)uracil synthase, EC 3.1.3.104, 3.1.3.-
   5-Amino-6-(5'-phosphoribitylamino)uracil + H2O → 4-(1-D-Ribitylamino)-5-aminouracil + Phosphate  (chloroplast)
   Genes: PHATRDRAFT_13261

5. 6,7-dimethyl-8-ribityllumazine synthase
   4-(1-D-Ribitylamino)-5-aminouracil + 3,4-dihydroxy-2-butanone 4-phosphate → 6,7-Dimethyl-8-(1-D-ribityl)lumazine + 2 H2O + Phosphate  (chloroplast)
   Genes: PHATRDRAFT_7173

6. Riboflavin synthase
   2 6,7-Dimethyl-8-(1-D-ribityl)lumazine → 4-(1-D-Ribitylamino)-5-aminouracil + Riboflavin  (chloroplast)
   Genes: PHATRDRAFT_38165

7. Riboflavin kinase, EC 2.7.1.26
   ATP + Riboflavin → ADP + FMN + H+  (chloroplast)
   Genes: PHATRDRAFT_12172

8. FMN acid phosphatase
   FMN + H2O → Phosphate + Riboflavin  (chloroplast)
   Genes: PHATRDRAFT_12331

9. FMN adenylyltransferase, EC 2.7.7.2
   ATP + FMN + H+ → Flavin adenine dinucleotide oxidized + Diphosphate  (chloroplast)
   Genes: PHATRDRAFT_12894

10. 3,4-Dihydroxy-2-butanone-4-phosphate synthase, EC 4.1.99.12
   D-Ribulose 5-phosphate → 3,4-dihydroxy-2-butanone 4-phosphate + Formate + H+  (chloroplast)
   Genes: Phatr3_EG02381

11. Riboflavin kinase, EC 2.7.1.26
   ATP + Riboflavin → ADP + FMN + H+  (cytosol)
   Genes: RFK

12. FAD reductase (NADPH)
   Flavin adenine dinucleotide oxidized + H+ + Nicotinamide adenine dinucleotide phosphate - reduced → Flavin adenine dinucleotide reduced + Nicotinamide adenine dinucleotide phosphate  (chloroplast)
   Genes: PHATRDRAFT_42659

13. FAD diphosphatase, EC 3.6.1.18, 3.6.1.9
   Flavin adenine dinucleotide oxidized + H2O → AMP + FMN + 2 H+  (chloroplast)
   Genes: PHATRDRAFT_14808

Subsystem: Cofactor biosynthesis: Riboflavin biosynthesis